Scheme of pathways involved in lipid metabolism
A multi-level study of recombinant Pichia pastoris in different oxygen conditions. Kristin Baumann, et al. BMC Syst Biol. 2010;4:141-141. PMC2987880, F6

Scheme of pathways involved in lipid metabolism. Schematic overview of the discussed pathways involved in lipid metabolism. Colour code: red = upregulated genes; green = downregulated genes; and blue = un-regulated genes under hypoxic conditions (log2 fold change ≥ 0.59 and p ≤ 0.05) A: Sphingolipid metabolism in the yeast P. pastoris adapted from []. MIPC = mannosyl-inositol-phosphorylceramide, GlcCer = glucosylceramides B: Outline of the post-squalene ergosterol biosynthetic pathway, dashed arrows indicate no specification of intermediates

Possible Homo sapiens genes, matched automatically to the figure's text: CSH1, KCNH2, CUZD1, MSMO1, KCNH6, ERG, SC5D, KCNH7, SPTLC1, SPTLC2, DEGS1, SPTLC3, MED23, ABCC9, GDF1, CCL4, CERS1, CCL4L1, FA2H
